Control of osteoclast differentiation by the RANK/RANKL/OPG signal pathway
RANK, RANKL and OPG Expression in Breast Cancer – Influence on Osseous Metastasis. J. T. Ney, et al. Geburtshilfe Frauenheilkd. 2012 May;72(5):385-391. PMC4168338, F1

Control of osteoclast differentiation by the RANK/RANKL/OPG signal pathway. RANKL is formed by osteoblasts and bone marrow stromal cells and binds to the RANK receptor on osteoclast precursor cells (CFU-M: colony forming unit-macrophage) and mature osteoclasts. This interaction promotes the differentiation and activation of osteoclasts. OPG is also formed by bone marrow stromal cells as well as osteoblasts and neutralises RANKL. OPG therefore has an inhibitory effect on osteoclast differentiation and activation. The ratio between RANKL and OPG determines whether bone-forming or bone-removing processes dominate (based on ).

Candidate Homo sapiens genes, from OCR of the figure and alias matching: TNFSF11, TNFRSF11A, TNFRSF11B
